MNXR119851: reaction in the MetaNetX namespace

Reaction: (4Z,7Z,10Z,13Z,16Z,19Z)-docosahexaenoyl-CoA (MNXM1104405) + a glycerolipid (MNXM55310) = a (4Z,7Z,10Z,13Z,16Z,19Z)-docosahexaenoyl-containing glycerolipid (MNXM146694) + CoA (MNXM727276)
Not balanced or not checked.
Compounds:
- (4Z,7Z,10Z,13Z,16Z,19Z)-docosahexaenoyl-CoA (MNXM1104405; chebi:74298), C43H62N7O17P3S, charge -4, SMILES CC/C=C\C/C=C\C/C=C\C/C=C\C/C=C\C/C=C\CCC(=O)SCCNC(=O)CCNC(=O)[C@H](O)C(C)(C)COP(=O)([O-])OP(=O)([O-])OC[C@H]1O[C@@H](N2C=NC3=C2N=CN=C3N)[C@H](O)[C@@H]1OP(=O)([O-])[O-]
- a glycerolipid (MNXM55310; metacycM:Glycerolipids), H4*, charge 0, SMILES [H][*]([H])([H])[H]
- a (4Z,7Z,10Z,13Z,16Z,19Z)-docosahexaenoyl-containing glycerolipid (MNXM146694; chebi:88267), C22H31O*, charge 0, SMILES [*]C(=O)CC/C=C\C/C=C\C/C=C\C/C=C\C/C=C\C/C=C\CC
- CoA (MNXM727276; chebi:57287), C21H32N7O16P3S, charge -4, SMILES CC(C)(COP(=O)([O-])OP(=O)([O-])OC[C@H]1O[C@@H](N2C=NC3=C2N=CN=C3N)[C@H](O)[C@@H]1OP(=O)([O-])[O-])[C@@H](O)C(=O)NCCC(=O)NCCS
EC numbers: 2.3.1

The same reaction in each source database:
- MetaCyc RXN-16103: (4Z,7Z,10Z,13Z,16Z,19Z)-docosahexaenoyl-CoA + a glycerolipid <=> a [glycerolipid]-(4Z,7Z,10Z,13Z,16Z,19Z)-docosahexaenoate + coenzyme A
